Possible Homo sapiens genes, matched automatically to the figure's text: TNF, OSCAR, IL1R1, TRADD, MYD88, IRAK4, SYK, TRAF6, TEC, BTK, TRAF2, TRAF5, NFATC1, 100187907

Caption: Intracellular signalling during inflammation-induced osteoclastogenesis. RANKL (receptor activator of NF-kB ligand) binds to its receptor RANK and induces the key regulator of osteoclast differentiation NFATc1 (Nuclear factor of activated T cells, cytoplasmic 1) through two different signalling pathways. On the one hand, RANK recruits TRAF6 (TNF receptor-associated factor 6) and activates NF-κB, JNK, p38, c-fos and AP-1. On the other hand, NFATc1 is activated by calcineurin that is in turn activated by elevated calcium in the cytoplasm. Phospholipase C (PLC)γ mediates the release of calcium in the cytoplasm; PLCγ is activated by RANK through Btk/Tec and by OSCAR (osteoclast-associated receptor) and TREM-2 (triggering receptor expressed by myeloid cells 2) through the Fc receptor gamma chain (FcRγ), DAP12 (DNAX-activating protein of 12 kDa) and Syk signalling. TNF binds to its receptor TNFR1, which recruits TRADD (TNFR-associated DD protein) and RIP-1 (Receptor interacting protein-1). TNF receptor-associated factor (TRAF)2, TRAF5 and TRAF6 mediate further signalling through NF-κB, JNK and p38. The IL-1 receptor IL-1R1 binds MYD88 (myeloid differentiation primary response gene 88) and RAK4, which activates TRAF6 through phosphorylation of IL-1 receptor-activating protein kinase (IRAK)2 and IRAK1. After binding IL-6, the IL-6 receptor recruits two gp130 molecules and activates the signal transducer and activator of transcription (STAT) pathway and the mitogen-activated protein kinase (MAPK) pathway (JNK, p38, ERK) through gp130. MMP, matrix metalloproteinase.
Paper: Positive regulators of osteoclastogenesis and bone resorption in rheumatoid arthritis. Tobias Braun, et al. Arthritis Res Ther. 2011;13(4):235-235. PMC3239343, F2
Pathway figure: Intracellular signalling during inflammation-induced osteoclastogenesis
